Target: NIMA related kinase 7
Class: enzyme
Family: NIMA (never in mitosis gene a)- related kinase (NEK) family
Genes: human NEK7; mouse Nek7; rat Nek7

Ligands:
- compound 22 [PMID: 20462760] (inhibitor, inhibition; human; PMID 20462760)
- ofirnoflast (inhibitor, inhibition; pIC50 6.5-6.8; human)
- ABT-002 (binding; human; Degrader; DC50  ~100 nM; PMID 40813917)
- NK7-902 (binding; human; Degrader; PMID 40639372)